Pathway figure: Role of IL-17 in the pathogenesis of acinar duct metaplasia, pancreatic intraepithelial neoplasia, and pancreatic cancer
Paper: IL-17 in pancreatic disease: pathogenesis and pharmacotherapy. Fenglin Hu, et al. Am J Cancer Res. 2020;10(11):3551-3564. PMC7716161, F3
Possible Homo sapiens genes, matched automatically to the figure's text: KRAS, DCLK1, ADM

Caption: Schematic diagram of the role of IL-17 in the pathogenesis of acinar duct metaplasia, pancreatic intraepithelial neoplasia, and pancreatic cancer. IL-17A stimulates REG_3β that is a pancreatitis mediator in pancreatic epithelial cells to promote acinar-ductal metaplasia and the progression of Pan IN. By increasing the expression of DCLK1, IL-17A can also regulate the stem cell characteristics of pancreatic intraepithelial tumor cells. The elevated IL-17A in the pancreatic tumor microenvironment recruit neutrophils by releasing specific cytokines and chemokines, exclude cytotoxic CD8+ T cells from the tumor, thus maintaining an immunosuppressive microenvironment. IL-17B recruits neutrophils, lymphocytes by activating the ERK1/2 signaling pathway, ultimately promoting the invasion and metastasis of pancreatic cancer. In contrast, IL-17E plays an anti-tumor effect by activating B lymphocytes in pancreatic cancer. ADM, Acinar duct metaplasia; Pan IN, Pancreatic intraepithelial neoplasia; Th17, T helper cell 17.
